EC 1.1.3.12: pyridoxine 4-oxidase

Class: Oxidoreductases (EC 1.-.-.-) > Acting on the CH-OH group of donors (EC 1.1.-.-) > With oxygen as acceptor (EC 1.1.3.-)
Reaction catalysed:
- pyridoxine + O2 = pyridoxal + H2O2
Rhea reactions: pyridoxine + O2 = pyridoxal + H2O2 (RHEA:15033)
Comments:
- 2,6-dichloroindophenol can act as acceptor.
Cofactors recorded on its proteins: FAD (1)
Pathways recorded on its proteins:
- Cofactor degradation; B6 vitamer degradation; pyridoxal from pyridoxine (oxidase route) (1)

Swiss-Prot proteins (1 in 1 organisms):
- Microbacterium luteolum (Aureobacterium luteolum): pno (Q9AJD6)
